Automatic matches of the figure's words to Drosophila melanogaster gene names (unchecked): egr, wgn, msn, slpr, Mkk4, bsk, kay, Jra, puc, rpr, Diap1, Dronc, Drice, Dark, Dcp-1

Caption: The JNK pathway is a kinase cascade that, when activated in Drosophila, leads to phosphorylation of the transcription factors JRA (Jun-related antigen) and KAY (Kayak). puckered (puc) is a transcriptional target of the JNK pathway and acts in a negative feedback loop to dampen JNK signaling. The activation of this cascade also leads to the transcriptional activation of the pro-apoptotic gene rpr that in turns leads to the degradation of the anti-apoptotic factor DIAP1, which activates caspases such as DRONC/Caspase 9 and its specific co-factor DARK/Apaf-1, DRICE/Caspase 3 and Death Caspase-1 (DCP-1) resulting in the onset of apoptosis. Although reaper does not have a direct human homolog, mammalian Smac/DIABLO was shown to be a functional homolog of Reaper/Hid/Grim, that acts by reducing c-IAP protein levels through the ubiquitin/proteasome pathway . Two JNKKs, HEP and MKK4, phorphorylate the JNK/BSK at different sites. These are phosphorylated by several Drosophila JNKKKs, among which SLPR and dTAK1, the latter being a target for phosphorylation by MSN. DTRAF1 and DTRAF2 are intracellular proteins known to activate JNKKKs. TAK1-associated binding protein 2 (dTAB2) is an adaptator protein linking dTRAF1 to dTAK1. The ligand-receptor interaction between EGR/WGN (TNF/TNFR) has been shown to induce JNK pathway-mediated apoptosis. Yellow stars: phosphorylation activity of the kinases. Blue, pink and violet lines: negative regulators (DIAP1 overexpression, and PUC and P35 expression negatively regulate DTRAF1, BSK and effector caspase activities, respectively). Wide blue arrows: lacZ reporter transgenes. The dotted arrows 1 and 2 indicate the candidate targets of Vpu suggested by this work.
Paper: The HIV-1 Vpu Protein Induces Apoptosis in Drosophila via Activation of JNK Signaling. Christelle Marchal, et al. PLoS One. 2012;7(3):e34310. PMC3315533, F9
Pathway figure: HIV-1 Vpu Protein Induces Apoptosis in Drosophila via Activation of JNK Signaling
